Reaction: ATP + 4-Amino-5-hydroxymethyl-2-methylpyrimidine <-> ADP + 4-Amino-2-methyl-5-phosphomethylpyrimidine (SABIO-RK)

Bacillus subtilis: hydroxymethylpyrimidine kinase (EC 2.7.1.49), pdxK (P39610). Source: Characterization of two kinases involved in thiamine pyrophosphate and pyridoxal phosphate biosynthesis in Bacillus subtilis: 4-amino-5-hydroxymethyl-2methylpyrimidine kinase and pyridoxal kinase (PMID 14973012).
  4-Amino-5-hydroxymethyl-2-methylpyrimidine + ATP => ADP + 4-Amino-2-methyl-5-phosphomethylpyrimidine; recombinant; pH 8, 37 °C; concentration(4-Amino-5-hydroxymethyl-2-methylpyrimidine) 3e-05 to 0.0004 M, Km(4-Amino-5-hydroxymethyl-2-methylpyrimidine) 0.00203 M, kcat/Km(4-Amino-5-hydroxymethyl-2-methylpyrimidine) 180 M^-1 s^-1, concentration(unknown compound) 6.7e-06 M, kcat 0.36 s^-1, concentration(ATP) 0.005 M
Zea mays: hydroxymethylpyrimidine kinase (EC 2.7.1.49), bth1 (Q2UVH9). Source: Molecular characterization of the thi3 gene involved in thiamine biosynthesis in Zea mays: cDNA sequence and enzymatic and structural properties of the recombinant bifunctional protein with 4-amino-5-hydroxymethyl-2-methylpyrimidine (phosphate) kinase and thiamine monophosphate synthase activities (PMID 17696876).
  4-Amino-5-hydroxymethyl-2-methylpyrimidine + ATP => 4-Amino-2-methyl-5-phosphomethylpyrimidine + ADP; tissue leaf; rate law Michaelis-Menten; recombinant; pH 8, 37 °C; concentration(4-Amino-5-hydroxymethyl-2-methylpyrimidine) 0.0005 M, Vmax 2.95e-07 ± 5.667e-09 mol s^-1 g^-1, concentration(ATP) 0 to 0.001 M, concentration(unknown compound) 0.05 mg/ml, Km(ATP) 7.24e-06 ± 1.8e-06 M
  ATP + 4-Amino-5-hydroxymethyl-2-methylpyrimidine => 4-Amino-2-methyl-5-phosphomethylpyrimidine + ADP; tissue leaf; rate law Michaelis-Menten; recombinant; pH 8, 37 °C; concentration(4-Amino-5-hydroxymethyl-2-methylpyrimidine) 0 to 0.001 M, Km(4-Amino-5-hydroxymethyl-2-methylpyrimidine) 6.58e-06 ± 1.55e-06 M, concentration(unknown compound) 0.05 mg/ml, concentration(ATP) 0.005 M, Vmax 3.35e-07 ± 3.167e-08 mol s^-1 g^-1